# TYR
Organism: Homo sapiens
Protein name: Tyrosinase

Receptors in cell-cell communication lists:
- GPR143 (G protein-coupled receptor 143): listed by OmniPath ligrecextra